Ortholog: malonyl-CoA O-methyltransferase
KEGG ortholog K02169
Symbol: bioC
EC: 2.1.1.197

Reactions catalysed:
- S-Adenosyl-L-methionine + Malonyl-[acyl-carrier protein] <=> S-Adenosyl-L-homocysteine + Malonyl-[acp] methyl ester (R09543)

Pathways:
- Biotin metabolism (map00780)
- Metabolic pathways (map01100)
- Biosynthesis of cofactors (map01240)

Modules:
- Pimeloyl-ACP biosynthesis, BioC-BioH pathway, malonyl-ACP => pimeloyl-ACP (M00572)

Functional classification:
- Enzymes > 2. Transferases > 2.1  Transferring one-carbon groups > 2.1.1  Methyltransferases > 2.1.1.197  malonyl-[acyl-carrier protein] O-methyltransferase

Genes in model organisms:
- Escherichia coli K-12 MG1655: bioC
- Pseudomonas aeruginosa PAO1: PA0503

Cross-references:
- COG: COG2226

References:
- Otsuka AJ et al. The Escherichia coli biotin biosynthetic enzyme sequences predicted from the nucleotide sequence of the bio operon. J Biol Chem 263:19577-85 (1988) PMID:3058702
- Lin S and Cronan JE. The BioC O-methyltransferase catalyzes methyl esterification of malonyl-acyl carrier protein, an essential step in biotin synthesis. J Biol Chem 287:37010-20 (2012) doi:10.1074/jbc.M112.410290
- Lin S et al. Biotin synthesis begins by hijacking the fatty acid synthetic pathway. Nat Chem Biol 6:682-8 (2010) doi:10.1038/nchembio.420
- Lin S and Cronan JE. Closing in on complete pathways of biotin biosynthesis. Mol Biosyst 7:1811-21 (2011) doi:10.1039/c1mb05022b
